THRAP3: innate immunity interactions
Curated in InnateDB. Organism: Homo sapiens.

BMI1 interacts with THRAP3 (physical association). coimmunoprecipitation, epithelial cell, prostate gland, PMID 24457600; affinity chromatography technology, PMID 24457600
EZH2 interacts with THRAP3 (physical association). anti bait coimmunoprecipitation, epithelial cell, prostate gland, PMID 24457600; affinity chromatography technology, PMID 24457600
RNF2 interacts with THRAP3 (physical association). anti bait coimmunoprecipitation, epithelial cell, prostate gland, PMID 24457600; affinity chromatography technology, PMID 24457600
SUZ12 interacts with THRAP3 (physical association). anti bait coimmunoprecipitation, epithelial cell, prostate gland, PMID 24457600; affinity chromatography technology, PMID 24457600